NOD1-RIPK2
Signalling relations curated in SPIKE. Organism: Homo sapiens.
Activation of NfKb

- Complex with members: NOD1, RIPK2
- Downstream: NOD1-RIPK2 activates (+) IKK by transcription regulation, acting on CFAP100 [Cecconi 2001, PMID 11706994]